Pde6a (MGI:MGI:97524)
Organism: Mus musculus
Type: Gene Ontology causal activity model

Annotated activities:
- Pde6a acts causally upstream of or within photoreceptor cell maintenance (occurs in retina) [mutant phenotype: PMID 22183357]
- Pde6a acts causally upstream of or within retina development in camera-type eye (results in development of retina) [mutant phenotype: PMID 21052544]